Nicotine (part 6 of 6)
Homo sapiens, Comparative Toxicogenomics Database, MeSH D009538

- Nicotine promotes the reaction [[Aerosols affects membrane raft organization] which results in decreased abundance of Triglycerides], in A549 Cells, Membrane Microdomains (PMID 33469865)
- Nicotine promotes the reaction [[Aerosols affects membrane raft organization] which results in increased abundance of Phosphatidylcholines], in A549 Cells, Membrane Microdomains (PMID 33469865)
- Nicotine promotes the reaction [[Aerosols affects membrane raft organization] which results in increased abundance of phosphatidylethanolamine], in A549 Cells, Membrane Microdomains (PMID 33469865)
- Nicotine promotes the reaction [[Aerosols affects membrane raft organization] which results in increased abundance of Sphingomyelins], in A549 Cells, Membrane Microdomains (PMID 33469865)
- Nicotine promotes the reaction [[Aerosols affects membrane raft organization] which results in increased abundance of Triglycerides], in A549 Cells, Membrane Microdomains (PMID 33469865)
- [PON1 gene SNP affects the susceptibility to [Pesticides co-treated with Nicotine]] which results in decreased micronucleus organization, in Mouth Mucosa, Cells (PMID 29747151)
- [SOD2 gene SNP affects the susceptibility to [Pesticides co-treated with Nicotine]] which results in decreased micronucleus organization, in Mouth Mucosa, Cells (PMID 29747151)
- EIF4E protein affects the reaction [[Nicotine results in increased negative regulation of mitotic cell cycle] which results in increased mitotic S phase], in Cervix Uteri, Epithelial Cells, Cell Line, Transformed (PMID 30836163)
- [Nicotine results in increased negative regulation of mitotic cell cycle] which results in increased mitotic S phase, in Cervix Uteri, Epithelial Cells, Cell Line, Transformed (PMID 30836163)
- Nicotine inhibits the reaction [KCNJ12 protein results in increased monoatomic ion transport], in Oocytes (PMID 10739749)
- Nicotine inhibits the reaction [KCNJ2 protein results in increased monoatomic ion transport], in Oocytes (PMID 10739749)
- 2-methyl-2H-pyrazole-3-carboxylic acid (2-methyl-4-o-tolylazophenyl)amide inhibits the reaction [Nicotine results in increased NAD(P)H oxidase H2O2-forming activity], in Hep G2 Cells (PMID 34171359)
- Nicotine results in increased NAD(P)H oxidase H2O2-forming activity, in Hep G2 Cells (PMID 34171359)
- 1-(5-chloro-2,4-dimethoxyphenyl)-3-(5-methylisoxazol-3-yl)urea inhibits the reaction [Nicotine results in increased negative regulation of acetylcholine-gated cation channel activity], in CHO Cells (PMID 29191791)
- 1-(5-chloro-2,4-dimethoxyphenyl)-3-(5-methylisoxazol-3-yl)urea inhibits the reaction [[Nicotine results in increased negative regulation of acetylcholine-gated cation channel activity] which results in decreased activity of CHRNA7 protein], in CHO Cells (PMID 29191791)
- MB327 inhibits the reaction [Nicotine results in increased negative regulation of acetylcholine-gated cation channel activity], in CHO Cells (PMID 29191791)
- MB327 inhibits the reaction [[Nicotine results in increased negative regulation of acetylcholine-gated cation channel activity] which results in decreased activity of CHRNA7 protein], in CHO Cells (PMID 29191791)
- Nicotine results in increased negative regulation of acetylcholine-gated cation channel activity, in CHO Cells (PMID 29191791)
- [Nicotine results in increased negative regulation of acetylcholine-gated cation channel activity] which results in decreased activity of CHRNA7 protein, in CHO Cells (PMID 29191791)
- Pyridinium Compounds analog inhibits the reaction [Nicotine results in increased negative regulation of acetylcholine-gated cation channel activity], in CHO Cells (PMID 29191791)
- Pyridinium Compounds analog inhibits the reaction [[Nicotine results in increased negative regulation of acetylcholine-gated cation channel activity] which results in decreased activity of CHRNA7 protein], in CHO Cells (PMID 29191791)
- Nicotine results in increased negative regulation of cell growth, in Endometrium (PMID 27552315)
- Nicotine affects negative regulation of cytokine production, in Fetus, Lung, Fibroblasts, Cell Line (PMID 23618901)
- EGR1 protein promotes the reaction [Nicotine results in increased negative regulation of histone H3-K9 acetylation], in Placenta, Cell Line, Tumor (PMID 29486207)
- Nicotine results in increased negative regulation of histone H3-K9 acetylation, in Placenta, Cell Line, Tumor (PMID 29486207)
- Nicotine results in increased negative regulation of intracellular steroid hormone receptor signaling pathway, in Endometrium (PMID 27552315)
- Nicotine results in increased negative regulation of macrophage fusion, in Placenta, Macrophages, Cells, Cultured (PMID 29673796)
- Nicotine results in increased negative regulation of mitotic cell cycle, in Cervix Uteri, Epithelial Cells, Cell Line, Transformed (PMID 30836163)
- Mecamylamine inhibits the reaction [Nicotine results in increased neuronal signal transduction], in Neurons, Cell Line, Tumor (PMID 33778899)
- Nicotine results in increased neuronal signal transduction, in Neurons, Cell Line, Tumor (PMID 33778899)
- Tubocurarine inhibits the reaction [Nicotine results in increased neuronal signal transduction], in Neurons, Cell Line, Tumor (PMID 33778899)
- Nicotine affects plasma membrane organization, in Mesenchymal Stem Cells (PMID 39098741)
- Nicotine results in increased positive regulation of angiogenesis, in Endometrium (PMID 27552315)
- 3-methyladenine inhibits the reaction [Nicotine results in increased positive regulation of apoptotic DNA fragmentation], in Lung, Macrophages, Alveolar (PMID 33010382)
- aloxistatin inhibits the reaction [3-methyladenine inhibits the reaction [Nicotine results in increased positive regulation of apoptotic DNA fragmentation]], in Lung, Macrophages, Alveolar (PMID 33010382)
- Nicotine results in increased positive regulation of apoptotic DNA fragmentation, in Lung, Macrophages, Alveolar (PMID 33010382)
- Nicotine inhibits the reaction [aflatoxin G1 affects positive regulation of apoptotic process], in Bronchi, Epithelial Cells, Cell Line (PMID 23907605)
- dorsomorphin inhibits the reaction [Nicotine promotes the reaction [Dextran Sulfate results in increased positive regulation of autophagosome assembly]], in Colon, Epithelial Cells, Cells, Cultured (PMID 31926917)
- Nicotine promotes the reaction [Dextran Sulfate results in increased positive regulation of autophagosome assembly], in Colon, Epithelial Cells, Cells, Cultured (PMID 31926917)
- [Lipopolysaccharides co-treated with Nicotine] affects positive regulation of cell death, in Gingiva, Fibroblasts, Cell Line (PMID 23199342)
- Resveratrol inhibits the reaction [[Lipopolysaccharides co-treated with Nicotine] affects positive regulation of cell death], in Gingiva, Fibroblasts, Cell Line (PMID 23199342)
- SIRT1 protein inhibits the reaction [[Lipopolysaccharides co-treated with Nicotine] affects positive regulation of cell death], in Gingiva, Fibroblasts, Cell Line (PMID 23199342)
- [Nicotine co-treated with 4-(N-methyl-N-nitrosamino)-1-(3-pyridyl)-1-butanone] results in increased positive regulation of cell migration, in Mammary Glands, Human, Epithelial Cells, Cell Line, Transformed (PMID 30259641)
- Nicotine results in increased positive regulation of cell migration, in Bronchi, Epithelial Cells, Cell Line (PMID 30076938)
- Nicotine results in increased positive regulation of cell migration, in Mammary Glands, Human, Epithelial Cells, Cell Line, Transformed (PMID 30259641)
- [Nicotine co-treated with 4-(N-methyl-N-nitrosamino)-1-(3-pyridyl)-1-butanone] results in increased positive regulation of cell population proliferation, in Mammary Glands, Human, Epithelial Cells, Cell Line, Transformed (PMID 30259641)
- Nicotine results in increased positive regulation of cell population proliferation, in Human Umbilical Vein Endothelial Cells (PMID 26536586)
- Nicotine results in increased positive regulation of cell population proliferation, in Bronchi, Epithelial Cells, Cell Line (PMID 30076938)
- Nicotine results in increased positive regulation of cell population proliferation, in Mammary Glands, Human, Epithelial Cells, Cell Line, Transformed (PMID 30259641)
- Nicotine results in increased positive regulation of cell population proliferation, in Cervix Uteri, Epithelial Cells, Cell Line (PMID 30272249)
- acetamiprid inhibits the reaction [[Nicotine co-treated with 1-(5-chloro-2,4-dimethoxyphenyl)-3-(5-methylisoxazol-3-yl)urea] results in increased positive regulation of cytosolic calcium ion concentration], in Neural Stem Cells, Cell Line, Tumor (PMID 34628512)
- desnitroimidacloprid inhibits the reaction [[Nicotine co-treated with 1-(5-chloro-2,4-dimethoxyphenyl)-3-(5-methylisoxazol-3-yl)urea] results in increased positive regulation of cytosolic calcium ion concentration], in Neural Stem Cells, Cell Line, Tumor (PMID 34628512)
- desnitroimidacloprid inhibits the reaction [Nicotine results in increased positive regulation of cytosolic calcium ion concentration], in Embryo, Mammalian, Neural Stem Cells, Cell Line (PMID 34628512)
- imidacloprid inhibits the reaction [[Nicotine co-treated with 1-(5-chloro-2,4-dimethoxyphenyl)-3-(5-methylisoxazol-3-yl)urea] results in increased positive regulation of cytosolic calcium ion concentration], in Neural Stem Cells, Cell Line, Tumor (PMID 34628512)
- imidacloprid metabolite inhibits the reaction [Nicotine results in increased positive regulation of cytosolic calcium ion concentration], in Embryo, Mammalian, Neural Stem Cells, Cell Line (PMID 34628512)
- [Nicotine co-treated with 1-(5-chloro-2,4-dimethoxyphenyl)-3-(5-methylisoxazol-3-yl)urea] results in increased positive regulation of cytosolic calcium ion concentration, in Neural Stem Cells, Cell Line, Tumor (PMID 34628512)
- Nicotine results in increased positive regulation of cytosolic calcium ion concentration, in Embryo, Mammalian, Neural Stem Cells, Cell Line (PMID 34628512)
- Nicotine results in increased positive regulation of endothelial cell migration, in Human Umbilical Vein Endothelial Cells (PMID 26536586)
- [Nicotine co-treated with 4-(N-methyl-N-nitrosamino)-1-(3-pyridyl)-1-butanone] results in increased positive regulation of G1/S transition of mitotic cell cycle, in Mammary Glands, Human, Epithelial Cells, Cell Line, Transformed (PMID 30259641)
- [[Nicotine co-treated with 4-(N-methyl-N-nitrosamino)-1-(3-pyridyl)-1-butanone] results in increased positive regulation of G1/S transition of mitotic cell cycle] which results in increased S phase, in Mammary Glands, Human, Epithelial Cells, Cell Line, Transformed (PMID 30259641)
- Nicotine results in increased positive regulation of G1/S transition of mitotic cell cycle, in Mammary Glands, Human, Epithelial Cells, Cell Line, Transformed (PMID 30259641)
- [Nicotine results in increased positive regulation of G1/S transition of mitotic cell cycle] which results in increased S phase, in Mammary Glands, Human, Epithelial Cells, Cell Line, Transformed (PMID 30259641)
- Nicotine results in increased positive regulation of heart rate, in Heart (PMID 22311962)
- EGR1 protein promotes the reaction [Nicotine results in increased positive regulation of histone H3-K9 dimethylation], in Placenta, Cell Line, Tumor (PMID 29486207)
- Nicotine results in increased positive regulation of histone H3-K9 dimethylation, in Placenta, Cell Line, Tumor (PMID 29486207)
- [Lipopolysaccharides co-treated with Nicotine] affects positive regulation of interleukin-1 beta production, in Gingiva, Fibroblasts, Cell Line (PMID 23199342)
- Resveratrol inhibits the reaction [[Lipopolysaccharides co-treated with Nicotine] affects positive regulation of interleukin-1 beta production], in Gingiva, Fibroblasts, Cell Line (PMID 23199342)
- SIRT1 protein inhibits the reaction [[Lipopolysaccharides co-treated with Nicotine] affects positive regulation of interleukin-1 beta production], in Gingiva, Fibroblasts, Cell Line (PMID 23199342)
- [Nicotine results in increased positive regulation of luteinizing hormone secretion] which results in increased secretion of LHB protein, in Plasma (PMID 12893845)
- alpha-cyano-(3,4-dihydroxy)-N-benzylcinnamide inhibits the reaction [Nicotine inhibits the reaction [Lipopolysaccharides results in increased positive regulation of NF-kappaB transcription factor activity]], in Neural Stem Cells, Cell Line, Tumor (PMID 20943775)
- [CHRNA4 protein binds to CHRNB2 protein] promotes the reaction [Nicotine inhibits the reaction [Lipopolysaccharides results in increased positive regulation of NF-kappaB transcription factor activity]], in Neural Stem Cells, Cell Line, Tumor (PMID 20943775)
- Nicotine inhibits the reaction [Lipopolysaccharides results in increased positive regulation of NF-kappaB transcription factor activity], in Neural Stem Cells, Cell Line, Tumor (PMID 20943775)
- NSC 74859 inhibits the reaction [Nicotine inhibits the reaction [Lipopolysaccharides results in increased positive regulation of NF-kappaB transcription factor activity]], in Neural Stem Cells, Cell Line, Tumor (PMID 20943775)
- [Nicotine results in increased positive regulation of prolactin secretion] which results in increased secretion of PRL protein, in Plasma (PMID 12893845)
- [Lipopolysaccharides co-treated with Nicotine] affects positive regulation of prostaglandin biosynthetic process, in Gingiva, Fibroblasts, Cell Line (PMID 23199342)
- Resveratrol inhibits the reaction [[Lipopolysaccharides co-treated with Nicotine] affects positive regulation of prostaglandin biosynthetic process], in Gingiva, Fibroblasts, Cell Line (PMID 23199342)
- SIRT1 protein inhibits the reaction [[Lipopolysaccharides co-treated with Nicotine] affects positive regulation of prostaglandin biosynthetic process], in Gingiva, Fibroblasts, Cell Line (PMID 23199342)
- dorsomorphin inhibits the reaction [Nicotine promotes the reaction [Dextran Sulfate results in increased positive regulation of protein serine/threonine kinase activity]], in Colon, Epithelial Cells, Cells, Cultured (PMID 31926917)
- Nicotine promotes the reaction [Dextran Sulfate results in increased positive regulation of protein serine/threonine kinase activity], in Colon, Epithelial Cells, Cells, Cultured (PMID 31926917)
- Nicotine inhibits the reaction [aflatoxin G1 affects positive regulation of response to DNA damage stimulus], in Bronchi, Epithelial Cells, Cell Line (PMID 23907605)
- [Nicotine co-treated with 4-(N-methyl-N-nitrosamino)-1-(3-pyridyl)-1-butanone] results in increased positive regulation of stem cell differentiation, in Mammary Glands, Human, Epithelial Cells, Cell Line, Transformed, Neoplastic Stem Cells (PMID 30259641)
- [Lipopolysaccharides co-treated with Nicotine] affects positive regulation of tumor necrosis factor production, in Gingiva, Fibroblasts, Cell Line (PMID 23199342)
- Resveratrol inhibits the reaction [[Lipopolysaccharides co-treated with Nicotine] affects positive regulation of tumor necrosis factor production], in Gingiva, Fibroblasts, Cell Line (PMID 23199342)
- SIRT1 protein inhibits the reaction [[Lipopolysaccharides co-treated with Nicotine] affects positive regulation of tumor necrosis factor production], in Gingiva, Fibroblasts, Cell Line (PMID 23199342)
- dorsomorphin inhibits the reaction [Nicotine promotes the reaction [Dextran Sulfate results in increased protein lipidation involved in autophagosome assembly]], in Colon, Epithelial Cells, Cells, Cultured (PMID 31926917)
- Nicotine promotes the reaction [Dextran Sulfate results in increased protein lipidation involved in autophagosome assembly], in Colon, Epithelial Cells, Cells, Cultured (PMID 31926917)
- Nicotine results in increased protein lipidation involved in autophagosome assembly, in Lung, Macrophages, Alveolar (PMID 33010382)
- [Aerosols co-treated with Nicotine] results in increased protein localization to membrane raft, in A549 Cells, Membrane Microdomains (PMID 33469865)
- [[Aerosols co-treated with Nicotine] results in increased protein localization to membrane raft] which affects the localization of ABCD3 protein, in A549 Cells, Membrane Microdomains (PMID 33469865)
- [[Aerosols co-treated with Nicotine] results in increased protein localization to membrane raft] which affects the localization of CBX5 protein, in A549 Cells, Membrane Microdomains (PMID 33469865)
- [[Aerosols co-treated with Nicotine] results in increased protein localization to membrane raft] which affects the localization of DSG2 protein, in A549 Cells, Membrane Microdomains (PMID 33469865)
- [[Aerosols co-treated with Nicotine] results in increased protein localization to membrane raft] which affects the localization of FLOT1 protein, in A549 Cells, Membrane Microdomains (PMID 33469865)
- [[Aerosols co-treated with Nicotine] results in increased protein localization to membrane raft] which affects the localization of GNAI3 protein, in A549 Cells, Membrane Microdomains (PMID 33469865)
- [[Aerosols co-treated with Nicotine] results in increased protein localization to membrane raft] which affects the localization of GPRC5A protein, in A549 Cells, Membrane Microdomains (PMID 33469865)
- [[Aerosols co-treated with Nicotine] results in increased protein localization to membrane raft] which affects the localization of IMMT protein, in A549 Cells, Membrane Microdomains (PMID 33469865)
- [[Aerosols co-treated with Nicotine] results in increased protein localization to membrane raft] which affects the localization of MBOAT7 protein, in A549 Cells, Membrane Microdomains (PMID 33469865)
- [[Aerosols co-treated with Nicotine] results in increased protein localization to membrane raft] which affects the localization of MPRIP protein, in A549 Cells, Membrane Microdomains (PMID 33469865)
- [[Aerosols co-treated with Nicotine] results in increased protein localization to membrane raft] which affects the localization of MTCH2 protein, in A549 Cells, Membrane Microdomains (PMID 33469865)
- [[Aerosols co-treated with Nicotine] results in increased protein localization to membrane raft] which affects the localization of MYO1B protein, in A549 Cells, Membrane Microdomains (PMID 33469865)
- [[Aerosols co-treated with Nicotine] results in increased protein localization to membrane raft] which affects the localization of MYO1C protein, in A549 Cells, Membrane Microdomains (PMID 33469865)
- [[Aerosols co-treated with Nicotine] results in increased protein localization to membrane raft] which affects the localization of SAFB2 protein, in A549 Cells, Membrane Microdomains (PMID 33469865)
- [[Aerosols co-treated with Nicotine] results in increased protein localization to membrane raft] which affects the localization of SLC12A2 protein, in A549 Cells, Membrane Microdomains (PMID 33469865)
- [[Aerosols co-treated with Nicotine] results in increased protein localization to membrane raft] which affects the localization of SNRPD2 protein, in A549 Cells, Membrane Microdomains (PMID 33469865)
- [[Aerosols co-treated with Nicotine] results in increased protein localization to membrane raft] which affects the localization of SPTBN1 protein, in A549 Cells, Membrane Microdomains (PMID 33469865)
- [[Aerosols co-treated with Nicotine] results in increased protein localization to membrane raft] which affects the localization of SRC protein, in A549 Cells, Membrane Microdomains (PMID 33469865)
- [[Aerosols co-treated with Nicotine] results in increased protein localization to membrane raft] which affects the localization of SRSF9 protein, in A549 Cells, Membrane Microdomains (PMID 33469865)
- [[Aerosols co-treated with Nicotine] results in increased protein localization to membrane raft] which affects the localization of UQCRC1 protein, in A549 Cells, Membrane Microdomains (PMID 33469865)
- [[Aerosols co-treated with Nicotine] results in increased protein localization to membrane raft] which affects the localization of UQCRC2 protein, in A549 Cells, Membrane Microdomains (PMID 33469865)
- Nicotine results in decreased proteoglycan biosynthetic process, in Mesenchymal Stem Cells (PMID 39098741)
- NLRP3 protein affects the reaction [Nicotine results in decreased proteoglycan biosynthetic process], in Mesenchymal Stem Cells (PMID 39098741)
- [Nicotine co-treated with Ethanol] affects psychomotor behavior, in Body Regions (PMID 26778759)
- Nicotine results in increased pyroptosis, in Mesenchymal Stem Cells (PMID 39098741)
- [Nicotine results in increased pyroptosis] which results in increased expression of CASP1 mRNA, in Mesenchymal Stem Cells (PMID 39098741)
- [Nicotine results in increased pyroptosis] which results in increased expression of IL18 mRNA, in Mesenchymal Stem Cells (PMID 39098741)
- [Nicotine results in increased pyroptosis] which results in increased expression of IL1B mRNA, in Mesenchymal Stem Cells (PMID 39098741)
- Acetylcysteine inhibits the reaction [[Nicotine affects reactive oxygen species metabolic process] which results in increased abundance of Reactive Oxygen Species], in Hep G2 Cells (PMID 34171359)
- Acetylcysteine inhibits the reaction [[Nicotine affects reactive oxygen species metabolic process] which results in increased abundance of Reactive Oxygen Species], in Stomach, Cell Line, Tumor (PMID 34890707)
- diphenyleneiodonium inhibits the reaction [[Nicotine affects reactive oxygen species metabolic process] which results in increased abundance of Reactive Oxygen Species], in Stomach, Cell Line, Tumor (PMID 34890707)
- [Ethanol co-treated with Nicotine] results in increased reactive oxygen species metabolic process, in Placenta, Trophoblasts, Cell Line, Tumor (PMID 24201001)
- Nicotine affects reactive oxygen species metabolic process, in Astrocytes, Cell Line (PMID 22498344)
- Nicotine affects reactive oxygen species metabolic process, in Hep G2 Cells (PMID 34171359)
- Nicotine affects reactive oxygen species metabolic process, in Stomach, Cell Line, Tumor (PMID 34890707)
- [Nicotine affects reactive oxygen species metabolic process] which results in increased abundance of Reactive Oxygen Species, in Hep G2 Cells (PMID 34171359)
- [Nicotine affects reactive oxygen species metabolic process] which results in increased abundance of Reactive Oxygen Species, in Stomach, Cell Line, Tumor (PMID 34890707)
- Nicotine results in decreased reflex, in Lung (PMID 26291648)
- Carvedilol inhibits the reaction [Nicotine results in increased regulation of blood pressure], in Cardiovascular System (PMID 17110799)
- [Nicotine co-treated with Caffeine] results in increased regulation of blood pressure, in Blood Vessels (PMID 8354027)
- Nicotine results in increased regulation of blood pressure, in Blood Vessels (PMID 12356338, 12434259, 15735610)
- Nicotine results in increased regulation of blood pressure, in Arteries (PMID 10976548, 9568854)
- Nicotine results in increased regulation of blood pressure, in Cardiovascular System (PMID 17110799)
- Nicotine inhibits the reaction [aflatoxin G1 affects regulation of cell cycle], in Bronchi, Epithelial Cells, Cell Line (PMID 23907605)
- Carvedilol inhibits the reaction [Nicotine results in increased regulation of heart rate], in Cardiovascular System (PMID 17110799)
- Nicotine affects regulation of heart rate, in Heart (PMID 18331269)
- [Nicotine co-treated with Caffeine] affects regulation of heart rate, in Heart (PMID 8354027)
- Nicotine results in increased regulation of heart rate, in Heart (PMID 10923751, 12356338, 12434259)
- Nicotine results in increased regulation of heart rate, in Blood Vessels (PMID 15735610, 16920648, 8354027)
- Nicotine results in increased regulation of heart rate, in Cardiovascular System (PMID 17110799)
- Topiramate inhibits the reaction [Nicotine results in increased regulation of heart rate], in Heart (PMID 16432681)
- Nicotine inhibits the reaction [[Cisplatin co-treated with Etoposide] results in decreased regulation of mitochondrial membrane potential], in Lung, Cell Line, Tumor (PMID 18676776)
- [Lipopolysaccharides co-treated with Nicotine] affects regulation of reactive oxygen species metabolic process, in Gingiva, Fibroblasts, Cell Line (PMID 23199342)
- Resveratrol inhibits the reaction [[Lipopolysaccharides co-treated with Nicotine] affects regulation of reactive oxygen species metabolic process], in Gingiva, Fibroblasts, Cell Line (PMID 23199342)
- SIRT1 protein inhibits the reaction [[Lipopolysaccharides co-treated with Nicotine] affects regulation of reactive oxygen species metabolic process], in Gingiva, Fibroblasts, Cell Line (PMID 23199342)
- Nicotine affects respiratory system process, in Lung (PMID 23363041)
- [Tobacco Smoke Pollution co-treated with Nicotine] affects respiratory system process, in Lung (PMID 26459355)
- Nicotine affects response to oxidative stress, in Astrocytes, Cell Line (PMID 22498344)
- Nicotine results in increased response to oxidative stress, in Mesangial Cells, Cells, Cultured (PMID 20685820)
- Nicotine results in increased response to oxidative stress, in Serum (PMID 17444052)
- [Nicotine co-treated with Propylene Glycol co-treated with Glycerol co-treated with Ethanol] affects stem cell population maintenance, in Blood (PMID 27693003)
- [OGG1 gene SNP affects the susceptibility to [Pesticides co-treated with Nicotine]] which results in increased telomere maintenance, in Lymphocytes (PMID 29747151)
- [XRCC1 gene SNP affects the susceptibility to [Pesticides co-treated with Nicotine]] which results in increased telomere maintenance, in Lymphocytes (PMID 29747151)
- Nicotine results in increased testosterone biosynthetic process, in Ovary, Granulosa Cells, Cell Line, Tumor (PMID 30959089)
- [Nicotine results in increased testosterone biosynthetic process] which results in increased abundance of Testosterone, in Ovary, Granulosa Cells, Cell Line, Tumor (PMID 30959089)
- Vecuronium Bromide inhibits the reaction [[Nicotine results in increased testosterone biosynthetic process] which results in increased abundance of Testosterone], in Ovary, Granulosa Cells, Cell Line, Tumor (PMID 30959089)
- Nicotine results in increased vasoconstriction, in Blood Vessels (PMID 3812052)
- Nicotine results in increased vasoconstriction, in Heart, Blood Vessels (PMID 4092414)
- Nicotine results in increased vasoconstriction, in Kidney, Blood Vessels (PMID 9568854)
- Nicotine results in increased vasoconstriction, in Fingers, Blood Vessels (PMID 7373157)
- Nicotine affects vasodilation, in Blood Vessels (PMID 8354027)
- [Nicotine co-treated with Caffeine] affects vasodilation, in Blood Vessels (PMID 8354027)
- Nicotine results in increased vasodilation, in Heart, Blood Vessels (PMID 4092414)
- [Lipopolysaccharides co-treated with Adenosine Triphosphate] promotes the reaction [Nicotine results in increased wound healing, spreading of cells], in Lung, Cell Line, Tumor (PMID 35131329)
- [Lipopolysaccharides co-treated with Adenosine Triphosphate] promotes the reaction [Nicotine results in increased wound healing, spreading of cells], in A549 Cells (PMID 35131329)
- Nicotine promotes the reaction [[Lipopolysaccharides co-treated with Adenosine Triphosphate] results in increased wound healing, spreading of cells], in Lung, Cell Line, Tumor (PMID 35131329)
- Nicotine promotes the reaction [[Lipopolysaccharides co-treated with Adenosine Triphosphate] results in increased wound healing, spreading of cells], in A549 Cells (PMID 35131329)
- Nicotine results in increased wound healing, spreading of cells, in Lung, Cell Line, Tumor (PMID 35131329)
- Nicotine results in increased wound healing, spreading of cells, in A549 Cells (PMID 25698245, 35131329)
